Organism: Homo sapiens

Regulation collected from pathway and interaction resources:
- FOXP3 (Forkhead box protein P3) regulates transcription of [this gene product] [HTRIdb; PMID 20554955]

Intercellular roles and location: intracellular

Target: NSUN6
Identifier: Q8TEA1
Protein name: tRNA (cytosine(72)-C(5))-methyltransferase NSUN6